Relations of Homo sapiens AKR7A3 in Comparative Toxicogenomics Database, through Pathway Commons
Pathway Commons computed the links between genes from records about chemicals. Many just mean that two genes share a chemical or a treatment in the cited papers.

AKR7A3 controls consumption of 9,10-phenanthroquinone [PMID 21910479]; benzo[a]pyrene-7,8-dione [PMID 21910479]; naphthalenes [PMID 21910479].
AKR7A3 has its state changed by ABCC1 [PMID 12018890, 23052202, 26598702]; AQP9 [PMID 15336539, 16968895, 19100828, 23563754, 25953102, 26598702]; CSF3 [PMID 22940758, 26598702]; SLC2A1 [PMID 17064664, 26598702].
AKR7A3 is affected by 2-palmitoylglycerol [PMID 37199045]; Arsenic Trioxide [PMID 26598702]; N(alpha)-methyl-L-tryptophan [PMID 31054353]; O-methyleugenol [PMID 32234424]; aflatoxin B1 [PMID 20106945, 27153756]; aristolochic acid A [PMID 33212167]; atazanavir sulfate [PMID 32152650]; benzo[a]pyrene [PMID 20106945, 27901495, 32234424]; bisphenol A [PMID 30816183, 31715268, 32145629, 32528016, 34947998]; chenodeoxycholic acid [PMID 27174168, 32152650, 33819548]; copper(II) sulfate [PMID 19549813]; cyclosporin A [PMID 20106945, 25562108, 32152650]; deoxycholic acid [PMID 32152650, 33819548]; emodin [PMID 35065925]; ethanol [PMID 20621659]; glycochenodeoxycholic acid [PMID 32152650, 33819548]; glycocholic acid [PMID 32152650, 33819548]; glycodeoxycholic acid [PMID 32152650, 33819548]; nefazodone [PMID 32152650]; paracetamol [PMID 33819548]; sodium arsenite [PMID 34032870]; tartrazine [PMID 33819548]; triclosan [PMID 33819548]; umbelliferone [PMID 28263721].